Reaction catalysed:
- an alpha-D-Man-(1->3)-beta-D-Man-(1->4)-beta-D-GlcNAc-(1->4)-alpha-D-GlcNAc-diphospho-di-trans,poly-cis-dolichol + GDP-alpha-D-mannose = an alpha-D-Man-(1->3)-[alpha-D-Man-(1->6)]-beta-D-Man-(1->4)-beta-D-GlcNAc-(1->4)-alpha-D-GlcNAc-diphospho-di-trans,poly-cis-dolichol + GDP + H(+)
Rhea reactions: an alpha-D-Man-(1->3)-beta-D-Man-(1->4)-beta-D-GlcNAc-(1->4)-alpha-D-GlcNAc-diphospho-di-trans,poly-cis-dolichol + GDP-alpha-D-mannose = an alpha-D-Man-(1->3)-[alpha-D-Man-(1->6)]-beta-D-Man-(1->4)-beta-D-GlcNAc-(1->4)-alpha-D-GlcNAc-diphospho-di-trans,poly-cis-dolichol + GDP + H(+) (RHEA:29519)
Pathways recorded on its proteins:
- Protein modification; protein glycosylation (13)

Swiss-Prot proteins (13 in 13 organisms):
- Candida albicans (strain SC5314 / ATCC MYA-2876) (Yeast): ALG2 (Q59LF2)
- Candida glabrata (strain ATCC 2001 / BCRC 20586 / JCM 3761 / NBRC 0622 / NRRL Y-65 / CBS 138) (Yeast) (Nakaseomyces glabratus): ALG2 (Q6FJJ9)
- Debaryomyces hansenii (strain ATCC 36239 / CBS 767 / BCRC 21394 / JCM 1990 / NBRC 0083 / IGC 2968) (Yeast) (Torulaspora hansenii): ALG2 (Q6BVA4)
- Dictyostelium discoideum (Social amoeba): alg2 (Q7KWM5)
- Eremothecium gossypii (strain ATCC 10895 / CBS 109.51 / FGSC 9923 / NRRL Y-1056) (Yeast) (Ashbya gossypii): ALG2 (Q755C1)
- Homo sapiens (Human): ALG2 (Q9H553)
- Kluyveromyces lactis (strain ATCC 8585 / CBS 2359 / DSM 70799 / NBRC 1267 / NRRL Y-1140 / WM37) (Yeast) (Candida sphaerica): ALG2 (Q6CWQ0)
- Mus musculus (Mouse): Alg2 (Q9DBE8)
- Neurospora crassa (strain ATCC 24698 / 74-OR23-1A / CBS 708.71 / DSM 1257 / FGSC 987): alg-2 (Q8X0H8)
- Rhizomucor pusillus: ALG2 (O94738)
- Saccharomyces cerevisiae (strain ATCC 204508 / S288c) (Baker's yeast): ALG2 (P43636)
- Schizosaccharomyces pombe (strain 972 / ATCC 24843) (Fission yeast): alg2 (Q96WW6)
- Yarrowia lipolytica (strain CLIB 122 / E 150) (Yeast) (Candida lipolytica): ALG2 (Q6C3V7)

This is EC 2.4.1.257, GDP-Man:Man2GlcNAc2-PP-dolichol alpha-1,6-mannosyltransferase.
Other names: GDP-Man:Man2GlcNAc2-PP-Dol alpha-1,6-mannosyltransferase
Class: Transferases (EC 2.-.-.-) > Glycosyltransferases (EC 2.4.-.-) > Hexosyltransferases (EC 2.4.1.-)
Comments:
- The biosynthesis of asparagine-linked glycoproteins utilizes a dolichyl diphosphate-linked glycosyl donor, which is assembled by the series of membrane-bound glycosyltransferases that comprise the dolichol pathway.
- Alg2 mannosyltransferase from Saccharomyces cerevisiae carries out an alpha1,3-mannosylation (cf. EC 2.4.1.132) of D-Man-beta-(1->4)-D-GlcNAc-beta-(1->4)-GlcNAc-diphosphodolichol, followed by an alpha1,6-mannosylation, to form the first branched pentasaccharide intermediate of the dolichol pathway.
